Subunit: DPY30
Organism: Homo sapiens

Complexes listed under this subunit:
- DPY30 x4 [PDB; PDB:3g36, PDB:4rta]